Regulon: TPP regulon
Species: Methylotenera mobilis JLW8
Database: RegPrecise 3
Biological process: Thiamine biosynthesis
Effector: Thiamine pyrophosphate
Regulator family: RF00059
Regulog: TPP - Various betaproteobacteria
Regulator type: RNA regulatory element
Size: 1 genes in 1 operons
Method: comparative genomics reconstruction; positions are relative to the first gene's start codon

Regulated operons:
- thiC. Element: CGCTAATTGCTAGGG... at -181 (score 62.5). Genes: thiC (Mmol_0035): Thiamin biosynthesis protein ThiC.
